Strategy for Beta-carotene biosynthesis pathway used in this study
Elevated β-Carotene Production Using Codon-Adapted CarRA&B and Metabolic Balance in Engineered Yarrowia lipolytica. Liang Liu, et al. Front Microbiol. 2021;12:627150. PMC7970187, F1

Strategy for β-carotene biosynthesis pathway used in this study. Dex, dextrose; G3P, glyceraldehyde-3-phosphate; AcCoA, Acetyl-CoA; HMG-CoA, hydroxymethylglutaryl-CoA; FPP, farnesyl diphosphate; GGPP, geranylgeranyl diphosphate; tHMG, truncated hydroxymethylglutaryl-CoA reductase; GGS1, GGPP synthase; CarRA, phytoene synthase/lycopene cyclase; CarB, phytoene dehydrogenase.

Candidate Homo sapiens genes, from OCR of the figure and alias matching: STX8, SUCO
